AndrogenReceptor

Organism: Homo sapiens
Source: NetPath / Institute of Bioinformatics

Steps (the source gives no order; links and order are inferred where one step's product is used by another):

(1) Transport
Reaction: AR [cytoplasm] -> AR [Nucleus]
PMID: 19767773, 1562540, 17974989, 15305378, 14645548, 10611280, 12941811, 19481544, 19389811, 19794963, 19622840
Followed by: step 2, step 3, step 4, step 5, step 6

(2) Acetylation
Reaction: AR -> AR {acetylated residue}
Takes place in: Nucleus
Catalyst: KAT5
PMID: 11994312

(3) Acetylation
Reaction: AR -> AR {n-acetyl-lysine at 632, n-acetyl-lysine at 630, n-acetyl-lysine at 633}
Takes place in: Nucleus
Catalyst: EP300
PMID: 10779504

(4) Acetylation
Reaction: AR -> AR {n-acetyl-lysine at 632, n-acetyl-lysine at 630, n-acetyl-lysine at 633}
Takes place in: Nucleus
Catalyst: PCAF (KAT2B)
PMID: 10779504

(5) Phosphorylation
Reaction: AR -> AR {phosphorylated}
Takes place in: Nucleus
Catalyst: GSK3B
PMID: 14985354

(6) Phosphorylation
Reaction: AR -> AR {O-phospho-serine at 308}
Takes place in: Nucleus
Catalyst: CDK11B:CCND3
Where:
  CDK11B:CCND3 = complex of CDK11B, CCND3
PMID: 17698582

(7) Binding
Participants: TGIF (TGIF1):SIN3A, HDAC1
Takes place in: Nucleus
Where:
  TGIF (TGIF1):SIN3A = complex of TGIF (TGIF1), SIN3A
PMID: 11682623

(8) Binding
Participants: AR, TRIM68
Takes place in: Nucleus
PMID: 18451177

(9) Binding
Participants: AR, ESR1
PMID: 11000528

(10) Binding
Participants: AR, ZMIZ1
Takes place in: Nucleus
PMID: 14609956

(11) Binding
Participants: AR, NCOA2
Takes place in: Nucleus
PMID: 10601285

(12) Binding
Participants: AR, CCNH
Takes place in: Nucleus
PMID: 10734072

(13) Binding
Participants: AR, ARNT
PMID: 19815066

(14) Binding
Participants: AR
Takes place in: cytoplasm
PMID: 18565325, 10816582, 10601285

(15) Binding
Participants: AR, GNB2L1 (RACK1)
Takes place in: cytoplasm
PMID: 12958311

(16) Binding
Participants: TRIM68, KAT5
Takes place in: Nucleus
PMID: 18451177

(17) Binding
Participants: AR, PPP1CA
Takes place in: Nucleus
PMID: 19622840

(18) Binding
Participants: CCNE1, AR
PMID: 10953010

(19) Binding
Participants: NR2C2, AR
Takes place in: Nucleus
PMID: 10611280

(20) Binding
Participants: AR, HSP90AA1
Takes place in: cytoplasm
PMID: 17974989, 15892826

(21) Binding
Participants: AR, GTF2H1
Takes place in: Nucleus
PMID: 10734072

(22) Binding
Participants: AR, PPP1CA
Takes place in: cytoplasm
PMID: 19622840

(23) Binding
Participants: AR, SPDEF
Takes place in: Nucleus
PMID: 10625666

(24) Binding
Participants: EP300, TRIM68
Takes place in: Nucleus
PMID: 18451177

(25) Binding
Participants: AR, DDC
Takes place in: cytoplasm
PMID: 12864730

(26) Binding
Participants: AR, CCND1
Takes place in: Nucleus
PMID: 10344732, 15539430

(27) Binding
Participants: APPL (APPL1), AKT1
Takes place in: cytoplasm
PMID: 12621049

(28) Binding
Participants: AR, SRC:ESR1
Takes place in: cytoplasm
Where:
  SRC:ESR1 = complex of SRC, ESR1
PMID: 11032808

(29) Binding
Participants: PIAS3, STAT3
Takes place in: Nucleus
PMID: 12804609

(30) Binding
Participants: AR, EFCAB6:SIN3A:HDAC1
Takes place in: Nucleus
Where:
  EFCAB6:SIN3A:HDAC1 = complex of EFCAB6, SIN3A, HDAC1
PMID: 12612053

(31) Binding
Participants: AR, SRC:PIK3R1
Takes place in: cytoplasm
Where:
  SRC:PIK3R1 = complex of SRC, PIK3R1
PMID: 12933816

(32) Binding
Participants: AR, CTNNB1
Takes place in: Nucleus
PMID: 16428447, 10987273

(33) Binding
Participants: AR, TMF1
Takes place in: Nucleus
PMID: 10428808

(34) Binding
Participants: AR, RB1
Takes place in: Nucleus
PMID: 9675141

(35) Binding
Participants: CAV1, AR
Takes place in: plasma membrane
PMID: 11278309

(36) Binding
Participants: AR, SLC25A4
Takes place in: Nucleus
PMID: 12039962

(37) Binding
Participants: AR, RANBP9
Takes place in: Nucleus
PMID: 12361945

(38) Binding
Participants: SRY, AR
Takes place in: Nucleus
PMID: 11585838

(39) Binding
Participants: AR, STAT3
Takes place in: Nucleus
PMID: 11071847

(40) Binding
Participants: SMAD4, AR
Takes place in: Nucleus
PMID: 12226080

(41) Binding
Participants: AR, CDK11B:CCND3
Takes place in: Nucleus
PMID: 17698582

(42) Binding
Participants: AR, PNRC1
Takes place in: Nucleus
PMID: 10894149

(43) Binding
Participants: AR, HSPB1
Takes place in: Nucleus
PMID: 17974989

(44) Binding
Participants: AR, PA2G4
PMID: 12165860

(45) Binding
Participants: AR, CTNNB1:TCF4
Takes place in: Nucleus
Where:
  CTNNB1:TCF4 = complex of CTNNB1, TCF4
PMID: 12799378

(46) Binding
Participants: AR, NCOA3
Takes place in: Nucleus
PMID: 10965917

(47) Binding
Participants: AR, RAC3
Takes place in: cytoplasm
PMID: 11747336

(48) Binding
Participants: AR, ZMIZ2
Takes place in: Nucleus
PMID: 16051670

(49) Binding
Participants: AR, HIPK3
Takes place in: Nucleus
PMID: 9725910

(50) Binding
Participants: AR, PIAS1
Takes place in: Nucleus
PMID: 10628744

(51) Binding
Participants: AR, APPL (APPL1):AKT1
Takes place in: cytoplasm
Where:
  APPL (APPL1):AKT1 = complex of APPL (APPL1), AKT1
PMID: 12621049

(52) Transport
Reaction: RCHY1 [cytoplasm] -> RCHY1 [Nucleus]
PMID: 12200228

(53) Transport
Reaction: HSPB1 [cytoplasm] -> HSPB1 [Nucleus]
PMID: 17974989

(54) Binding
Participants: AR, CCNH:GTF2H1
Takes place in: Nucleus
Where:
  CCNH:GTF2H1 = complex of CCNH, GTF2H1
PMID: 10734072

(55) Transport
Reaction: FLNA [cytoplasm] -> FLNA [Nucleus]
PMID: 12682292

(56) Binding
Participants: AR, RANBP9
Takes place in: cytoplasm
PMID: 12361945

(57) Binding
Participants: NCOA6, RB1
Takes place in: Nucleus
PMID: 14645241

(58) Binding
Participants: AR, IL6ST
PMID: 15129430

(59) Transport
Reaction: PPP1CA [cytoplasm] -> PPP1CA [Nucleus]
PMID: 19622840

(60) Binding
Participants: AR, CDC25A
Takes place in: Nucleus
PMID: 19013180

(61) Binding
Participants: AR, NR3C1
Takes place in: Nucleus
PMID: 9162033

(62) Binding
Participants: AR:RNF4, ZNF278 (PATZ1)
Takes place in: Nucleus
Where:
  AR:RNF4 = complex of AR, RNF4
PMID: 11719514

(63) Binding
Participants: AR, PIK3R1
Takes place in: cytoplasm
PMID: 12933816

(64) Binding
Participants: AR, XRCC6
Takes place in: Nucleus
PMID: 15640154

(65) Binding
Participants: AR, PLAGL1
Takes place in: Nucleus
PMID: 10669760

(66) Binding
Participants: AR, PSMC3IP
Takes place in: Nucleus
PMID: 11739747

(67) Binding
Participants: AR, POU2F1
Takes place in: Nucleus
PMID: 11096094

(68) Binding
Participants: AR, CDK7
Takes place in: Nucleus
PMID: 10734072

(69) Transport
Reaction: VIP [cytoplasm] -> VIP [Nucleus]
PMID: 17430995

(70) Transport
Reaction: WHSC1 (NSD2) [cytoplasm] -> WHSC1 (NSD2) [Nucleus]
PMID: 19481544

(71) Binding
Participants: AR, SMAD3
Takes place in: Nucleus
PMID: 11248024

(72) Binding
Participants: AR, UBE2I
Takes place in: Nucleus
PMID: 10383460

(73) Binding
Participants: AR, PRKD1
Takes place in: cytoplasm
PMID: 19767773

(74) Binding
Participants: AR, GTF2F1
Takes place in: Nucleus
PMID: 9238003

(75) Binding
Participants: AR, PRMT1
Takes place in: Nucleus
PMID: 11050077

(76) Binding
Participants: FOXA1, AR
Takes place in: Nucleus
PMID: 12750453

(77) Binding
Participants: AR, FOXO1
Takes place in: nucleus
PMID: 17202144

(78) Binding
Participants: AR, PRDX1
PMID: 19737972

(79) Binding
Participants: AR, PAK6
Takes place in: cytoplasm
PMID: 11773441, 14573606

(80) Binding
Participants: AR, PCAF (KAT2B)
Takes place in: Nucleus
PMID: 10779504

(81) Binding
Participants: AR, CDC37
Takes place in: cytoplasm
PMID: 11085988

(82) Binding
Participants: GSK3B, AR
Takes place in: Nucleus
PMID: 14985354

(83) Binding
Participants: EFCAB6, PARK7
Takes place in: Nucleus
PMID: 12612053

(84) Binding
Participants: AR, MDM2
Takes place in: Nucleus
PMID: 12145204, 17974989

(85) Binding
Participants: AR, DBC1 (BRINP1)
PMID: 19126541

(86) Binding
Participants: AR, WHSC1 (NSD2)
Takes place in: Nucleus
PMID: 19481544

(87) Binding
Participants: AR, RBAK
Takes place in: Nucleus
PMID: 14664718

(88) Binding
Participants: AR, NSD1
Takes place in: Nucleus
PMID: 11509567

(89) Binding
Participants: AR, FHL2
Takes place in: Nucleus
PMID: 10654935, 12466281

(90) Binding
Participants: AR, PIAS4
Takes place in: Nucleus
PMID: 11439351

(91) Binding
Participants: AR, CDC25B
PMID: 12569365

(92) Binding
Participants: AR, CCND3
Takes place in: Nucleus
PMID: 17698582

(93) Binding
Participants: AR, RNF4
Takes place in: Nucleus
PMID: 11719514

(94) Transport
Reaction: GSN [cytoplasm] -> GSN [Nucleus]
PMID: 12941811

(95) Binding
Participants: AR, GTF2F2
Takes place in: Nucleus
PMID: 9238003

(96) Binding
Participants: NR2C1, AR
Takes place in: Nucleus
PMID: 12949936

(97) Binding
Participants: AR, RUNX1
Takes place in: Nucleus
PMID: 10521447

(98) Binding
Participants: AR, NCOA2:NCOA1
Takes place in: Nucleus
Where:
  NCOA2:NCOA1 = complex of NCOA2, NCOA1
PMID: 18780293

(99) Binding
Participants: NR0B2, AR
PMID: 11735420

(100) Binding
Participants: AR, NCOR2
Takes place in: Nucleus
PMID: 15598662, 11923464

(101) Binding
Participants: AR, EFCAB6
Takes place in: Nucleus
PMID: 12612053

(102) Binding
Participants: AR, ETV5
Takes place in: Nucleus
PMID: 8798622

(103) Binding
Participants: AR, NCOA4
Takes place in: Nucleus
PMID: 8643607

(104) Binding
Participants: AR, COX5B
Takes place in: cytoplasm
PMID: 11719263

(105) Binding
Participants: AR, FHL2:PELP1
Takes place in: Nucleus
Where:
  FHL2:PELP1 = complex of FHL2, PELP1
PMID: 17192406

(106) Binding
Participants: XRCC5, AR
Takes place in: Nucleus
PMID: 15640154

(107) Binding
Participants: AR, AHR
PMID: 19815066

(108) Binding
Participants: AR, PTEN
Takes place in: cytoplasm
PMID: 15205473

(109) Binding
Participants: AR, SF1
Takes place in: Nucleus
PMID: 11518799

(110) Binding
Participants: AR, FLNA
Takes place in: nucleus
PMID: 11043577, 12682292

(111) Binding
Participants: AR, LPXN
Takes place in: cytoplasm
PMID: 18451096

(112) Binding
Participants: AR, PXN
Takes place in: Nucleus
PMID: 12941817

(113) Binding
Participants: AR, EFCAB6:PARK7
Takes place in: Nucleus
Where:
  EFCAB6:PARK7 = complex of EFCAB6, PARK7
PMID: 12612053

(114) Binding
Participants: RAD54L2, AR
Takes place in: Nucleus
PMID: 12058073

(115) Binding
Participants: AR, DAPK3
Takes place in: Nucleus
PMID: 18084323

(116) Binding
Participants: AR, RAN
Takes place in: Nucleus
PMID: 18565325, 10400640

(117) Binding
Participants: AR, NCOA1
Takes place in: Nucleus
PMID: 11096094, 12163482, 10601285

(118) Binding
Participants: AR, CEBPA
Takes place in: Nucleus
PMID: 16455820

(119) Transport
Reaction: PNRC1 [cytoplasm] -> PNRC1 [Nucleus]
PMID: 10894149

(120) Binding
Participants: GSN, AR
Takes place in: Nucleus
PMID: 12941811

(121) Binding
Participants: AR, RCHY1
Takes place in: Nucleus
PMID: 12200228

(122) Binding
Participants: AR, BAG1
Takes place in: Nucleus
PMID: 11278763

(123) Binding
Participants: AR, PIAS2
Takes place in: Nucleus
PMID: 9920921, 11117529, 11477070

(124) Binding
Participants: AR, STUB1
Takes place in: cytoplasm
PMID: 15107424

(125) Binding
Participants: AR, EGFR
Takes place in: plasma membrane
PMID: 15305378, 15288768, 18358509

(126) Binding
Participants: AR, DAXX
Takes place in: Nucleus
PMID: 15572661, 15350595

(127) Binding
Participants: NCOA2, MAGEA11
Takes place in: Nucleus
PMID: 19828458

(128) Binding
Participants: AR, RELA
Takes place in: Nucleus
PMID: 8798655

(129) Binding
Participants: AR, CDK9
Takes place in: Nucleus
PMID: 11266437

(130) Binding
Participants: UXT, AR
Takes place in: Nucleus
PMID: 11854421

(131) Binding
Participants: AR, PARP1:HSPA5:Top1:HSP90B1:HSP90AA1:XRCC6
Takes place in: Nucleus
Where:
  PARP1:HSPA5:Top1:HSP90B1:HSP90AA1:XRCC6 = complex of PARP1, HSPA5, Top1, HSP90B1, HSP90AA1, XRCC6, HSPA8
PMID: 15640154

(132) Binding
Participants: AR, RAC3
Takes place in: Nucleus
PMID: 11747336

(133) Binding
Participants: AR, SRC
Takes place in: cytoplasm
PMID: 11032808, 12933816, 15027889

(134) Binding
Participants: AR, MYST2 (KAT7)
Takes place in: Nucleus
PMID: 10930412

(135) Binding
Participants: CALR, AR
Takes place in: Nucleus
PMID: 8107809

(136) Binding
Participants: AR, PIAS3
Takes place in: Nucleus
PMID: 11071847

(137) Binding
Participants: AR, TCF4
Takes place in: Nucleus
PMID: 12799378

(138) Binding
Participants: AR, TGFB1I1
PMID: 10075738

(139) Binding
Participants: AR, NRIP1
Takes place in: Nucleus
PMID: 9368054

(140) Binding
Participants: AR, MAGEA11
PMID: 19828458

(141) Binding
Participants: AR, AES (TLE5)
Takes place in: Nucleus
PMID: 11416139

(142) Binding
Participants: AR, WHSC1 (NSD2)
Takes place in: cytoplasm
PMID: 19481544

(143) Binding
Participants: AR, NONO
Takes place in: Nucleus
PMID: 12810069

(144) Binding
Participants: TH1L (NELFCD), AR
Takes place in: Nucleus
PMID: 20069563

(145) Binding
Participants: AR, SVIL
Takes place in: Nucleus
PMID: 11792840

(146) Binding
Participants: AR, BRCA1
Takes place in: Nucleus
PMID: 11085509

(147) Binding
Participants: AR, RNF14
Takes place in: Nucleus
PMID: 10085091

(148) Binding
Participants: AR, Gapdh
PMID: 8872471

(149) Binding
Participants: AR, SRC:PELP1
Takes place in: cytoplasm
Where:
  SRC:PELP1 = complex of SRC, PELP1
PMID: 15466214

(150) Binding
Participants: AR, JUN
Takes place in: Nucleus
PMID: 11518798, 9591784, 9211894

(151) Binding
Participants: AR, RUNX2
Takes place in: Nucleus
PMID: 10521447, 19389811

(152) Binding
Participants: AR, SP1
Takes place in: Nucleus
PMID: 10809237

(153) Binding
Participants: AR, CDK11B
Takes place in: Nucleus
PMID: 17698582

(154) Protein cleavage
Reaction: AR -> AR
Takes place in: cytoplasm
Catalyst: CASP8
PMID: 9535906

(155) Protein cleavage
Reaction: AR -> AR
Takes place in: cytoplasm
Catalyst: CASP7
PMID: 9535906

(156) Protein cleavage
Reaction: AR -> AR
Takes place in: cytoplasm
Catalyst: CASP1
PMID: 9535906

(157) Protein cleavage
Reaction: AR -> AR
Takes place in: cytoplasm
Catalyst: CASP3
PMID: 9535906

(158) Ubiquitination
Reaction: AR -> AR {ubiquitinated lysine}
Takes place in: cytoplasm
Catalyst: MDM2
PMID: 12145204

(159) Phosphorylation
Reaction: AR -> AR {phosphorylated}
Takes place in: cytoplasm
Catalyst: PAK6
PMID: 14573606

(160) Phosphorylation
Reaction: AKT1 -> AKT1 {O-phospho-threonine at 308}
Takes place in: cytoplasm

(161) Phosphorylation
Reaction: HSPB1 -> HSPB1 {O-phospho-serine at 78, O-phospho-serine at 82}
Takes place in: cytoplasm

(162)
Reaction: AR -> AR {sumoylated lysine at 386, sumoylated lysine at 520}
Takes place in: cytoplasm
Catalyst: UBE2I
PMID: 12177000, 11121022

(163) Phosphorylation
Reaction: AR -> AR {phosphorylated}
Takes place in: cytoplasm
Catalyst: AKT1
PMID: 14645548

(164) Desumoylation
Reaction: HDAC1 -> HDAC1 {other modification}
Takes place in: Nucleus
Catalyst: SENP1
PMID: 15199155

(165) Phosphorylation
Reaction: PIK3R1 -> PIK3R1 {phosphorylated}
Takes place in: cytoplasm

Genes (135): AHR, AKT1, APPL1, AR, ARNT, BAG1, BRCA1, BRINP1, CALR, CASP1, CASP3, CASP7, CASP8, CAV1, CCND1, CCND3, CCNE1, CCNH, CDC25A, CDC25B, CDC37, CDK11B, CDK7, CDK9, CEBPA, COX5B, CTNNB1, DAPK3, DAXX, DDC, EFCAB6, EGFR, EP300, ESR1, ETV5, FHL2, FLNA, FOXA1, FOXO1, GAPDH, GSK3B, GSN, GTF2F1, GTF2F2, GTF2H1, HDAC1, HIPK3, HSP90AA1, HSP90B1, HSPA5, HSPA8, HSPB1, IL6ST, JUN, KAT2B, KAT5, KAT7, LPXN, MAGEA11, MDM2, NCOA1, NCOA2, NCOA3, NCOA4, NCOA6, NCOR2, NELFCD, NONO, NR0B2, NR2C1, NR2C2, NR3C1, NRIP1, NSD1, NSD2, PA2G4, PAK6, PARK7, PARP1, PATZ1, PELP1, PIAS1, PIAS2, PIAS3, PIAS4, PIK3R1, PLAGL1, PNRC1, POU2F1, PPP1CA, PRDX1, PRKD1, PRMT1, PSMC3IP, PTEN, PXN, RAC3, RACK1, RAN, RANBP9, RB1, RBAK, RCHY1, RELA, RNF14, RNF4, RUNX1, RUNX2, SENP1, SF1, SIN3A, SLC25A4, SMAD3, SMAD4, SP1, SPDEF, SRC, SRY, STAT3, STUB1, SVIL, TCF4, TGFB1I1, TGIF1, TLE5, TMF1, TOP1, TRIM68, UBE2I, UXT, VIP, XRCC5, XRCC6, ZMIZ1, ZMIZ2
Mus musculus genes: RAD54L2